L-histidine biosynthesis in Halobacterium salinarum (strain ATCC 700922 / JCM 11081 / NRC-1) (Halobacterium halobium)

Class: Amino-acid biosynthesis

Sub-pathway: L-histidine from 5-phospho-alpha-D-ribose 1-diphosphate
Step 1 of 9: ATP phosphoribosyltransferase, gene hisG (VNG_2247G), UniProt Q9HN53, EC 2.4.2.17
  1-(5-phospho-beta-D-ribosyl)-ATP + diphosphate = 5-phospho-alpha-D-ribose 1-diphosphate + ATP [RHEA:18473]
  Cofactors: Mg(2+)
  Regulation: Feedback inhibited by histidine.
  Location: Cytoplasm
  Evidence for the pathway: by sequence model
Step 2 of 9: Phosphoribosyl-ATP pyrophosphatase, gene hisE (VNG_2596G), UniProt Q9HMD4, EC 3.6.1.31
  1-(5-phospho-beta-D-ribosyl)-ATP + H2O = 1-(5-phospho-beta-D-ribosyl)-5'-AMP + diphosphate + H(+) [RHEA:22828]
  Location: Cytoplasm
Step 3 of 9: Phosphoribosyl-AMP cyclohydrolase, gene hisI (VNG_2284G), UniProt Q9HN23, EC 3.5.4.19
  1-(5-phospho-beta-D-ribosyl)-5'-AMP + H2O = 1-(5-phospho-beta-D-ribosyl)-5-[(5-phospho-beta-D-ribosylamino)methylideneamino]imidazole-4-carboxamide [RHEA:20049]
  Cofactors: Mg(2+), Zn(2+)
  Location: Cytoplasm
  Function: Catalyzes the hydrolysis of the adenine ring of phosphoribosyl-AMP.
  Evidence for the pathway: by sequence model
Step 4 of 9: 1-(5-phosphoribosyl)-5-[(5-phosphoribosylamino)methylideneamino] imidazole-4-carboxamide isomerase, gene hisA (VNG_2294G), UniProt Q9HN14, EC 5.3.1.16
  1-(5-phospho-beta-D-ribosyl)-5-[(5-phospho-beta-D-ribosylamino)methylideneamino]imidazole-4-carboxamide = 5-[(5-phospho-1-deoxy-D-ribulos-1-ylimino)methylamino]-1-(5-phospho-beta-D-ribosyl)imidazole-4-carboxamide [RHEA:15469]
  Location: Cytoplasm
Step 5 of 9: Imidazole glycerol phosphate synthase subunit HisF, gene hisF (VNG_0862G), UniProt Q9HR52, EC 4.3.2.10
  5-[(5-phospho-1-deoxy-D-ribulos-1-ylimino)methylamino]-1-(5-phospho-beta-D-ribosyl)imidazole-4-carboxamide + L-glutamine = D-erythro-1-(imidazol-4-yl)glycerol 3-phosphate + 5-amino-1-(5-phospho-beta-D-ribosyl)imidazole-4-carboxamide + L-glutamate + H(+) [RHEA:24793]
  Location: Cytoplasm
Step 5 of 9: Imidazole glycerol phosphate synthase subunit HisH, gene hisH (VNG_2087G), UniProt Q9HNI6, EC 4.3.2.10, 3.5.1.2
  5-[(5-phospho-1-deoxy-D-ribulos-1-ylimino)methylamino]-1-(5-phospho-beta-D-ribosyl)imidazole-4-carboxamide + L-glutamine = D-erythro-1-(imidazol-4-yl)glycerol 3-phosphate + 5-amino-1-(5-phospho-beta-D-ribosyl)imidazole-4-carboxamide + L-glutamate + H(+) [RHEA:24793]
  L-glutamine + H2O = L-glutamate + NH4(+) [RHEA:15889]
  Location: Cytoplasm
  Function: IGPS catalyzes the conversion of PRFAR and glutamine to IGP, AICAR and glutamate. The HisH subunit catalyzes the hydrolysis of glutamine to glutamate and ammonia as part of the synthesis of IGP and AICAR. The resulting ammonia molecule is channeled to the active site of HisF.
  Evidence for the pathway: by sequence model
Step 6 of 9: Imidazoleglycerol-phosphate dehydratase, gene hisB (VNG_2295G), UniProt Q9HN13, EC 4.2.1.19
  D-erythro-1-(imidazol-4-yl)glycerol 3-phosphate = 3-(imidazol-4-yl)-2-oxopropyl phosphate + H2O [RHEA:11040]
  Location: Cytoplasm
  Evidence for the pathway: by sequence model
Step 7 of 9: Histidinol-phosphate aminotransferase, gene hisC (VNG_1033G), UniProt Q9HQS0, EC 2.6.1.9
  L-histidinol phosphate + 2-oxoglutarate = 3-(imidazol-4-yl)-2-oxopropyl phosphate + L-glutamate [RHEA:23744]
  Cofactors: pyridoxal 5'-phosphate
  Evidence for the pathway: by sequence model
Step 9 of 9: Histidinol dehydrogenase, gene hisD (VNG_1444G), UniProt Q9HPW5, EC 1.1.1.23
  L-histidinol + 2 NAD(+) + H2O = L-histidine + 2 NADH + 3 H(+) [RHEA:20641]
  Cofactors: Zn(2+)
  Function: Catalyzes the sequential NAD-dependent oxidations of L-histidinol to L-histidinaldehyde and then to L-histidine.
  Evidence for the pathway: by sequence model
